MNXR168602: reaction in the MetaNetX namespace

Reaction: nitrite + 2 Fe(III)-[cytochrome c] + H2O = 2 Fe(II)-[cytochrome c] + nitroxyl + O2
Not balanced or not checked.
Compounds:
- nitrite (MNXM107; chebi:16301), NO2, charge -1, SMILES O=N[O-]
- Fe(III)-[cytochrome c] (MNXM1090881; rheaG:14399)
- H2O (WATER; mnx:WATER), H2O, charge 0, SMILES [H]O[H]
- Fe(II)-[cytochrome c] (MNXM1090057; rheaG:10350)
- nitroxyl (MNXM726496; chebi:84879), HNO, charge 0, SMILES [H]N=O
- O2 (MNXM735438; chebi:15379), O2, charge 0, SMILES O=O

The same reaction in each source database:
- Rhea 45044: nitroxyl + 2 Fe(II)-[cytochrome c] + O2 + H(+) = 2 Fe(III)-[cytochrome c] + nitrite + H2O
